Polyphenolic compounds in Glycyrrhiza spp.: a potential weapon against multidrug-resistant pathogens
Polyphenolic compounds in Glycyrrhiza spp.: a potential weapon against multidrug-resistant pathogens. Muhammad Rafiq, et al. Front Pharmacol. 2026 Feb 24;17(NA). PMC12971661, F3

Signaling pathways involved in host defense against multidrug-resistant (MDR) pathogens

Candidate Homo sapiens genes, from OCR of the figure and alias matching: TNF, IFNA1, NFKB1, SOAT1, STAT1, STAT2, STAT3, STAT4, STAT6, STAT5A, STAT5B, JAK1, JAK2, JAK3, TYK2, ATN1, CYGB, MAPK1, MAPK3, MAPK11, MAPK12, MAPK13, MAPK14, MAPK8, MAPK9, MAPK10
